Caption: Mechanism of action of ALK inhibitors. ALK activates various signaling pathways involved in cell proliferation and survival, including the PI3K pathway, the RAS/MEK pathway and the JAK/STAT pathway. ALK inhibitors have similar mechanisms of action by binding to the ATP-binding site and blocking activation of ALK. Crizotinib was the first ALK inhibitor approved by the FDA but, unfortunately, resistance to Crizotinib commonly occurs due to mutations the ALK gene. Therefore, Ceritinib, Alectinib, Brigatinib and Lorlatinib were developed, and can be used for patients who are not responding to Crizotinib
Paper: Clinical development of targeted and immune based anti-cancer therapies. N. A. Seebacher, et al. J Exp Clin Cancer Res. 2019;38:156. PMC6460662, F4
Pathway figure: Mechanism of action of ALK inhibitors
